Biotin Drug Metabolism Action Pathway (SMP0142599, PW144267)

Organism: Homo sapiens
Category: Metabolite Pathway / Drug Action

Compounds and other labels in the diagram:
Biotin